LPS core biosynthesis in Helicobacter hepaticus (strain ATCC 51449 / 3B1)

Class: Bacterial outer membrane biogenesis

Member: Bifunctional protein HldE, gene hldE (HH_1532), UniProt Q7VFZ3, EC 2.7.1.167, 2.7.7.70
  D-glycero-beta-D-manno-heptose 7-phosphate + ATP = D-glycero-beta-D-manno-heptose 1,7-bisphosphate + ADP + H(+) [RHEA:27473]
  D-glycero-beta-D-manno-heptose 1-phosphate + ATP + H(+) = ADP-D-glycero-beta-D-manno-heptose + diphosphate [RHEA:27465]
